RNA polymerase binding 6S RNA
KEGG ortholog K28358
Symbol: ssrS

Genes in model organisms:
* Escherichia coli K-12 MG1655: ssrS
* Bacillus subtilis subsp. subtilis 168: BSU_misc_RNA_32, BSU_misc_RNA_41
